Oxaloacetic Acid
Mus musculus, Comparative Toxicogenomics Database, MeSH D062907

Effects on cell and tissue processes:
- [aristolochic acid I affects regulation of primary metabolic process] which affects the abundance of Oxaloacetic Acid, in Testis (PMID 31009690)
